Pathway figure: Pathways of DNA double-strand break repair
Paper: DNA damage response signaling pathways and targets for radiotherapy sensitization in cancer. Rui-Xue Huang, et al. Signal Transduct Target Ther. 2020;5:60. PMC7192953, Fig. 4
Text mining of the figure suggests these Homo sapiens genes: PARP1, LIG4, BRCA1, POLE, BRCA2, RAD51

Caption: The pathways of DNA double-strand break repair. The nonhomologous end-joining (NHEJ) pathway is an error-prone repair pathway that functions through the cell cycle. The homologous recombination pathway is an error-free repair pathway that requires intact homologous DNA as a repair template and is active in the later S and G2 phases. The alternative end-joining (a-EJ) pathway, which repairs DNA double-strand breaks (DSBs), is initiated by end resection that generates 3′ single strand
